Organism: Homo sapiens

Regulation collected from pathway and interaction resources:
- AR (Androgen receptor) regulates transcription of [this gene product] [HTRIdb; PMID 20610535]
- Binding partners, no direction known: [this gene product] [HINT, HPRD; PMID 10669747, 20195357]; SCOC [HINT, HuRI, IntAct, Lit-BM-17; PMID 20195357, 33961781]

Intercellular roles and location: intracellular

Target: SCHIP1
Identifier: P0DPB3
Protein name: Schwannomin-interacting protein 1